# Ribosomal RNA large subunit methyltransferase E (rlmE, b3179, UniProt P0C0R7); also called 23S rRNA Um2252 methyltransferase, Cell division protein ftsJ, rRNA (uridine-2'-O-)-methyltransferase

Organism: Escherichia coli K-12 MG1655
EC: 2.1.1.166
Location: Cytoplasm (Probable)
General function: Translation, ribosomal structure and biogenesis
Specific function: Specifically methylates the uridine in position 2552 of 23S rRNA at the 2'-O position of the ribose in the fully assembled 50S ribosomal subunit

## Metabolites
S-Adenosylhomocysteine

## Gene Ontology
Function: binding; catalytic activity; methyltransferase activity; nucleic acid binding; RNA methyltransferase activity; rRNA (uridine) methyltransferase activity; rRNA methyltransferase activity; transferase activity; transferase activity, transferring one-carbon groups
Process: cellular macromolecule metabolic process; cellular metabolic process; macromolecule metabolic process; metabolic process; methylation; ncRNA metabolic process; one-carbon metabolic process; RNA metabolic process; rRNA metabolic process; rRNA methylation; rRNA modification; rRNA processing

## References
PMID 9278503, PMID 10983982, PMID 10748051, PMID 10814528, PMID 12181314, PMID 15375145, PMID 16738553, PMID 11976298, PMID 8444796